Organism: Homo sapiens

## Subunits
Amyloid beta A4 precursor protein-binding family B member 1 (APBB1, UniProt O00213). Transcription coregulator that can have both coactivator and corepressor functions. Adapter protein that forms a transcriptionally active complex with the gamma-secretase-derived amyloid precursor protein (APP) intracellular domain. Plays a central role in the response to DNA damage by translocating to the nucleus and inducing apoptosis. May act by specifically recognizing and binding histone H2AX phosphorylated on 'Tyr-142' (H2AXY142ph) at double-strand breaks (DSBs), recruiting other pro-apoptosis factors such as MAPK8/JNK1. Required for histone H4 acetylation at double-strand breaks (DSBs). Its ability to specifically bind modified histones and chromatin modifying enzymes such as KAT5/TIP60, probably explains its trancription activation activity. Function in association with TSHZ3, SET and HDAC factors as a transcriptional repressor, that inhibits the expression of CASP4. Associates with chromatin in a region surrounding the CASP4 transcriptional start site(s).
Histone deacetylase 1 (HDAC1, UniProt Q13547), EC 3.5.1.98. Responsible for the deacetylation of lysine residues on the N-terminal part of the core histones (H2A, H2B, H3 and H4). Histone deacetylation gives a tag for epigenetic repression and plays an important role in transcriptional regulation, cell cycle progression and developmental events. Histone deacetylases act via the formation of large multiprotein complexes. Deacetylates SP proteins, SP1 and SP3, and regulates their function. Component of the BRG1-RB1-HDAC1 complex, which negatively regulates the CREST-mediated transcription in resting neurons. Upon calcium stimulation, HDAC1 is released from the complex and CREBBP is recruited, which facilitates transcriptional activation. Deacetylates TSHZ3 and regulates its transcriptional repressor activity. Deacetylates 'Lys-310' in RELA and thereby inhibits the transcriptional activity of NF-kappa-B. Deacetylates NR1D2 and abrogates the effect of KAT5-mediated relieving of NR1D2 transcription repression activity. Component of a RCOR/GFI/KDM1A/HDAC complex that suppresses, via histone deacetylase (HDAC) recruitment, a number of genes implicated in multilineage blood cell development. Involved in CIART-mediated transcriptional repression of the circadian transcriptional activator: CLOCK-ARNTL/BMAL1 heterodimer. Required for the transcriptional repression of circadian target genes, such as PER1, mediated by the large PER complex or CRY1 through histone deacetylation.
Teashirt homolog 3 (TSHZ3, UniProt Q63HK5). Transcriptional regulator involved in developmental processes. Function in association with APBB1, SET and HDAC factors as a transcriptional repressor, that inhibits the expression of CASP4. TSHZ3-mediated transcription repression involves the recruitment of histone deacetylases HDAC1 and HDAC2. Associates with chromatin in a region surrounding the CASP4 transcriptional start site(s). Regulates the development of neurons involved in both respiratory rhythm and airflow control. Promotes maintenance of nucleus ambiguus (nA) motoneurons, which govern upper airway function, and establishes a respiratory rhythm generator (RRG) activity compatible with survival at birth. Involved in the differentiation of the proximal uretic smooth muscle cells during developmental processes. Involved in the up-regulation of myocardin, that directs the expression of smooth muscle cells in the proximal ureter.

Enzyme or complex: FE65-TSHZ3-HDAC1 complex